MNXR166224: reaction in the MetaNetX namespace

Reaction: a fatty acyl-[ACP] + diphosphate + AMP = holo-[ACP] + a fatty acid + ATP
Not balanced or not checked.
Compounds:
- a fatty acyl-[ACP] (MNXM1090837; rheaG:14125)
- diphosphate (MNXM11; chebi:33019), HO7P2, charge -3, SMILES [H]OP(=O)([O-])OP(=O)([O-])[O-]
- AMP (MNXM728294; chebi:456215), C10H12N5O7P, charge -2, SMILES NC1=NC=NC2=C1N=CN2[C@@H]1O[C@H](COP(=O)([O-])[O-])[C@@H](O)[C@H]1O
- holo-[ACP] (MNXM1091285; rheaG:9685)
- a fatty acid (MNXM1371144; chebi:28868), CO2*, charge -1, SMILES [*]C(=O)[O-]
- ATP (MNXM3; chebi:30616), C10H12N5O13P3, charge -4, SMILES NC1=NC=NC2=C1N=CN2[C@@H]1O[C@H](COP(=O)([O-])OP(=O)([O-])OP(=O)([O-])[O-])[C@@H](O)[C@H]1O

The same reaction in each source database:
- Rhea 22660: a fatty acid + holo-[ACP] + ATP = a fatty acyl-[ACP] + AMP + diphosphate
